Organism: Homo sapiens
Source: CSPA celltype, cell type

Members (267):
- ABCA1, ABCC1, ACKR3, ACVR1, ADAM10, ADAM15, ADCY9, ADGRA2, ADGRE2, ADGRE5, ADGRG1, ADGRL2, ALCAM, ALPL, AMIGO2, ANO6, ANTXR1, ASPH, ATG9A, ATP1B1, ATP1B3, ATRN, AXL, BCAM, BMPR2, BSG, BST2, C1orf159, CA12, CACNA2D1, CADM1, CD109, CD19, CD22, CD27, CD276, CD37, CD38, CD40, CD44, CD46, CD47, CD48, CD55, CD58, CD59, CD6, CD63, CD7, CD70
- CD72, CD74, CD79A, CD79B, CD82, CD83, CD86, CDCP1, CDH13, CDH2, CELSR1, CEMIP2, CLDND1, CLMP, CLU, CNNM4, CNTNAP1, CPM, CR1, CSPG4, CYBB, DAG1, DCBLD1, DSG2, ECE1, EFNA5, EGFR, EMB, EMP3, ENPP1, ENTPD1, EPHA2, EPHA5, EPHB2, EPHB4, F3, FAM234A, FAS, FAT1, FAT4, FCER2, FCGR2B, FGFRL1, FKBP10, FOLR1, GAPDH, GGT1, GLG1, GMPS, GOLM1
- GPC1, GPC5, HEG1, HLA-C, HLA-DPA1, HLA-DPB1, HLA-DQA1, HLA-DQB2, HLA-DRA, HSPA8, HSPD1, HSPG2, HYOU1, ICAM1, ICAM2, ICAM5, ICOSLG, IFNAR1, IFNGR1, IGF1R, IGF2R, IGHM, IGSF3, IGSF8, IL6ST, IL7R, INSR, ITGA1, ITGA11, ITGA2, ITGA3, ITGA4, ITGA5, ITGA6, ITGAV, ITGB1, ITGB2, ITGB7, JAG2, KIRREL1, L1CAM, LAMA4, LAMA5, LAMB1, LAMC1, LGALS3BP, LIFR, LTBR, LY75, M6PR
- MCAM, MET, MICA, MILR1, MPZL1, MRC2, MSLN, MUC16, MYORG, NCAM2, NCR3LG1, NCSTN, NECTIN1, NEGR1, NPR3, NPTN, NRCAM, NRP1, NRP2, NT5E, NTNG1, OSMR, PA2G4, PACC1, PCDH7, PCDH9, PIEZO1, PKM, PLAUR, PLD3, PLOD1, PLPP2, PLXNA1, PLXNB1, PLXNB2, PLXND1, PODXL, PODXL2, PON2, PRNP, PROCR, PTGFRN, PTK7, PTPRC, PTPRF, PTPRG, PTPRJ, PTPRS, PVR, ROBO1
- ROR2, RPL18, RPL19, RPL28, RPL32, S1PR2, S1PR3, S1PR4, SCARB1, SEMA4D, SIRPA, SLAMF6, SLC11A2, SLC12A2, SLC12A6, SLC19A1, SLC1A4, SLC1A5, SLC22A4, SLC22A5, SLC26A2, SLC29A1, SLC2A1, SLC38A1, SLC39A10, SLC39A14, SLC39A6, SLC3A2, SLC43A3, SLC44A2, SLC46A1, SLC4A7, SLC6A9, SLC7A1, SLC9A1, SLC9A7, SLITRK4, SORT1, SSR2, ST14, STEAP4, STT3B, SUN1, SUSD5, SYPL1, TACSTD2, TBXA2R, TFPI, TFRC, THBS1
- THY1, TIMP1, TM9SF3, TMEM132A, TMEM248, TNFRSF17, TNFRSF8, TPBG, TSPAN3, TYRO3, ULBP2, VASN, VIM, WDR13, WNT5A, XRCC6, YBX1

Category: P493_6